ITCH E3 ligase in ATM network
ITCH E3 ligase in ATM network. Venturina Stagni, et al. Oncoscience. 2014;1(6):394-395. PMC4284624, Figure 1

ATM activation in response to several stimuli may modulate ITCH activity, which in turn may impinge on the stability of some of its substrates. The pathways that may activate the ATM-ITCH axis and its downstream targets are depicted in red, whereas in black are indicated those stimuli and those targets that have not been ascertained yet as novel activators and effectors of this pathway. In the red boxes are indicated the hypothetical biological impact of the ATM-ITCH connection, that may possibly contribute to the A-T phenotype

Text mining of the figure suggests these Homo sapiens genes: ATM, ITCH, LATS1, JUN, GLI1
